Pathway: farnesyl diphosphate biosynthesis
Organism: Parthenium argentatum (Guayule rubber plant)

Class: Isoprenoid biosynthesis

Sub-pathway: farnesyl diphosphate from geranyl diphosphate and isopentenyl diphosphate
Step 1 of 1: Farnesyl pyrophosphate synthase 1, gene FPS1, UniProt O24241, EC 2.5.1.10, 2.5.1.1
  isopentenyl diphosphate + dimethylallyl diphosphate = (2E)-geranyl diphosphate + diphosphate [RHEA:22408]
  isopentenyl diphosphate + (2E)-geranyl diphosphate = (2E,6E)-farnesyl diphosphate + diphosphate [RHEA:19361]
  Cofactors: Mg(2+)
  Location: Cytoplasm
Step 1 of 1: Farnesyl pyrophosphate synthase 2, gene FPS2, UniProt O24242, EC 2.5.1.10, 2.5.1.1
  isopentenyl diphosphate + dimethylallyl diphosphate = (2E)-geranyl diphosphate + diphosphate [RHEA:22408]
  isopentenyl diphosphate + (2E)-geranyl diphosphate = (2E,6E)-farnesyl diphosphate + diphosphate [RHEA:19361]
  Cofactors: Mg(2+)
  Location: Cytoplasm
  Function: Catalyzes the sequential condensation of isopentenyl pyrophosphate with the allylic pyrophosphates, dimethylallyl pyrophosphate, and then with the resultant geranylpyrophosphate to the ultimate product farnesyl pyrophosphate.
